(15R)-hydroxyeicosapentaenoate (cpd31956) in ModelSEED biochemistry

formula C20H31O3, charge -1, mass 319.463; SMILES CCCCC[C@@H](O)/C=C/C=C\C/C=C\C/C=C\CCCC(=O)[O-]; InChIKey JSFATNQSLKRBCI-UDQWCNDOSA-M

Synonyms: (15R)-hydroxy-(5Z,8Z,11Z,13E)-eicosatetraenoate; (15R)-hydroxyicosapentaenoate; (5Z,8Z,11Z,13E,15R)-15-hydroxyeicosatetraenoate; (5Z,8Z,11Z,13E,15R)-15-hydroxyicosa-5,8,11,13-tetraenoate; (5Z,8Z,11Z,13E,15R)-15-hydroxyicosatetraenoate; 15(R)-HETE; 15(R)-hydroxy-(5Z,8Z,11Z,13E)-icosatetraenoate; aspirin-triggered lipoxin

MetaCyc CPD66-52; ChEBI 78837

Formed in:
- NADPH + O2 + H+ + Arachidonate => H2O + NADP + (15R)-hydroxyeicosapentaenoate (rxn42449)
- O2 + 2 H+ + Arachidonate + Donor-H2 <=> H2O + Sulfur-Acceptors + (15R)-hydroxyeicosapentaenoate (rxn53028)
- O2 + Arachidonate + reduced [NADPH--hemoprotein reductase] <=> H2O + H+ + (15R)-hydroxyeicosapentaenoate + oxidized [NADPH--hemoprotein reductase] (rxn53321)
- H2O + 2-[(15R)-hydroxy-(5Z,8Z,11Z,13E)-eicosatetraenoyl]-sn-glycero-3-phosphocholine => H+ + Glycerophosphocholine + (15R)-hydroxyeicosapentaenoate (rxn53550)
- O2 + Arachidonate + Donor-H2 <=> H2O + Acceptor + (15R)-hydroxyeicosapentaenoate (rxn60053)
Consumed in:
- O2 + (15R)-hydroxyeicosapentaenoate => 15 epi-lipoxin B4 (rxn46092)
- O2 + (15R)-hydroxyeicosapentaenoate => 15 epi-lipoxin A4 (rxn47836)
- H2O + (15R)-hydroxyeicosapentaenoate => 2 GSH + (15R)-HPETE (rxn58324)
- O2 + (15R)-hydroxyeicosapentaenoate => 15 epi-lipoxin A4 (rxn59660)
- O2 + (15R)-hydroxyeicosapentaenoate => (5S,6E,8Z,11Z,13E,15R)-5-hydroperoxy-15-hydroxyicosa-6,8,11,13-tetraenoate (rxn60456)